Caption: Cholesterol biosynthetic pathway. HMG-CoA indicates 3-hydroxyl-3-methylglutaryl coenzyme A. HMG-CoA reductase is a rate-limiting enzyme and this blockade (statins) leads to the reduction of other isoprenoid intermediates as well as intracellular cholesterol.
Paper: A novel pleiotropic effect of statins: prevention of cardiac hypertrophy by cholesterol-independent mechanisms. Hironori Nakagami, et al. Ann Med. ;35(6):398-403. PMC2662041, F1
Pathway figure: Cholesterol biosynthetic pathway
